Enzyme: glycine dehydrogenase
EC 1.4.1.10
Class: Oxidoreductases > Acting on the CH-NH2 group of donors > With NAD+ or NADP+ as acceptor
Systematic name: glycine:NAD+ oxidoreductase (deaminating)

[Reaction]
glycine + H2O + NAD+ = glyoxylate + NH3 + NADH + H+

[Reactions in KEGG]
alpha-Amino acid + H2O + NAD+ <=> 2-Oxo acid + Ammonia + NADH + H+ (R00145)
alpha-Amino acid + H2O + NADP+ <=> 2-Oxo acid + Ammonia + NADPH + H+ (R00146)
Glycine + H2O + NAD+ <=> Glyoxylate + Ammonia + NADH + H+ (R00365)

[Substrates]
glycine; H2O; NAD+

[Products]
glyoxylate; NH3; NADH; H+

[History]
EC 1.4.1.10 created 1972

[References]
GOLDMAN DS and WAGNER MJ. Enzyme systems in the mycobacteria. XIII. Glycine dehydrogenase and the glyoxylic acid cycle. Biochim Biophys Acta 65:297-306 (1962) PMID:13948749
